Organism: Homo sapiens

Receptors in cell-cell communication lists:
RTN4R (Reticulon-4 receptor): listed by ConnectomeDB2025; inferred from the human pair; PMID 17189258

Ligand: RTN2
Protein name: Reticulon-2